Relations of Homo sapiens TEX50 in Comparative Toxicogenomics Database, through Pathway Commons

TEX50 is affected by S-(1,2-dichlorovinyl)-L-cysteine [PMID 35811015]; cadmium atom [PMID 35301059]; lipopolysaccharide [PMID 35811015].